MCCC2: innate immunity interactions
Curated in InnateDB. Organism: Homo sapiens.

ADRB2 physically associates with MCCC2 (physical association). coimmunoprecipitation, epithelial cell, embryonic kidney cell line, PMID 23798571